A KEGG ortholog group

Functional classification
- KEGG Orthology (KO) > Brite Hierarchies > Protein families: signaling and cellular processes > Domain-containing proteins not elsewhere classified
- Domain-containing proteins not elsewhere classified > Other domain-containing proteins > WD40 repeat (WDR) domain-containing proteins

Name of this ortholog: angio-associated migratory cell protein
KEGG ortholog K24725
Symbol: AAMP

Genes in model organisms
- Homo sapiens (human): AAMP
- Mus musculus (house mouse): Aamp
- Drosophila melanogaster (fruit fly): CG5114
- Caenorhabditis elegans (nematode): Y111B2A.12
- Arabidopsis thaliana (thale cress): AT1G71840
- Rattus norvegicus (rat): Aamp
- Danio rerio (zebrafish): aamp
- Oryza sativa japonica (Japanese rice): 4333750

Cross-references
- GO: 0008201

References
- Beckner ME et al. Identification of a new immunoglobulin superfamily protein expressed in blood vessels with a heparin-binding consensus sequence. Cancer Res 55:2140-9 (1995) PMID:7743515
